CUL2
Type: protein
Organism: Homo sapiens
Identifier: Q13617
Protein name: Cullin-2

Targets:
1. CUL2 up-regulates the activity of ARIH1 by binding. PMID 24076655
2. CUL2 is a component of BAF250b E3 ligase (complex). PMID 20086098
3. CUL2 is a component of VCB-Cul2 (complex). PMID 11574546
4. CUL2 destabilizes APOBEC3A by ubiquitination. PMID 29367246